liproxstatin-1
Homo sapiens, Comparative Toxicogenomics Database, MeSH C000595890

Liproxstatin-1 results in increased expression of protein:
- KEAP1 (PMID 37507096)

Effects on cell and tissue processes:
- liproxstatin-1 inhibits the reaction [Trabectedin results in increased cell death], in A549 Cells (PMID 36396105)
- liproxstatin-1 inhibits the reaction [[Paraquat co-treated with Maneb] results in decreased cell growth], in Dopaminergic Neurons, Cell Line, Tumor (PMID 30797899)
- liproxstatin-1 inhibits the reaction [[Paraquat affects cellular iron ion homeostasis] which results in increased abundance of Iron], in A549 Cells (PMID 37507096)
- liproxstatin-1 inhibits the reaction [[[Ropivacaine co-treated with Cisplatin] affects cellular iron ion homeostasis] which results in increased abundance of Iron], in Colon, Cell Line, Tumor, Intracellular Space (PMID 39053794)
- liproxstatin-1 inhibits the reaction [[[Ropivacaine results in increased susceptibility to Cisplatin] which affects cellular iron ion homeostasis] which results in increased abundance of Iron], in Colon, Cell Line, Tumor, Intracellular Space (PMID 39053794)
- liproxstatin-1 inhibits the reaction [erastin results in decreased cellular metabolic process], in Tongue, Cell Line, Tumor (PMID 40009568)
- liproxstatin-1 inhibits the reaction [NOTCH1 protein affects cellular metabolic process], in Salivary Glands, Cell Line, Tumor (PMID 38253083)
- liproxstatin-1 inhibits the reaction [Paraquat results in decreased cellular metabolic process], in A549 Cells (PMID 37507096)
- liproxstatin-1 inhibits the reaction [RSL3 compound promotes the reaction [Patulin results in decreased cellular metabolic process]], in Kidney Tubules, Proximal, Cell Line, Transformed (PMID 35772596)
- liproxstatin-1 inhibits the reaction [RSL3 compound promotes the reaction [Patulin results in decreased cellular metabolic process]], in HEK293 Cells (PMID 35772596)
- liproxstatin-1 inhibits the reaction [RSL3 compound results in decreased cellular metabolic process], in Tongue, Cell Line, Tumor (PMID 40009568)
- liproxstatin-1 inhibits the reaction [Sorafenib results in decreased cellular metabolic process], in Tongue, Cell Line, Tumor (PMID 40009568)
- liproxstatin-1 inhibits the reaction [[Paraquat results in increased detection of oxidative stress] which results in decreased abundance of Glutathione], in A549 Cells (PMID 37507096)
- liproxstatin-1 inhibits the reaction [[Paraquat results in increased detection of oxidative stress] which results in increased abundance of Glutathione Disulfide], in A549 Cells (PMID 37507096)
- liproxstatin-1 inhibits the reaction [[Paraquat results in increased detection of oxidative stress] which results in increased abundance of Malondialdehyde], in A549 Cells (PMID 37507096)
- liproxstatin-1 inhibits the reaction [[Paraquat results in increased detection of oxidative stress] which results in increased abundance of Reactive Oxygen Species], in A549 Cells (PMID 37507096)
- liproxstatin-1 inhibits the reaction [[Paraquat co-treated with Maneb] results in increased ferroptosis], in Dopaminergic Neurons, Cell Line, Tumor (PMID 30797899)
- liproxstatin-1 inhibits the reaction [[erastin results in increased lipid oxidation] which results in increased abundance of Malondialdehyde], in Tongue, Cell Line, Tumor (PMID 40009568)
- liproxstatin-1 inhibits the reaction [[RSL3 compound results in increased lipid oxidation] which results in increased abundance of Malondialdehyde], in Tongue, Cell Line, Tumor (PMID 40009568)
- liproxstatin-1 inhibits the reaction [[Sorafenib results in increased lipid oxidation] which results in increased abundance of Malondialdehyde], in Tongue, Cell Line, Tumor (PMID 40009568)
- liproxstatin-1 inhibits the reaction [[[Ropivacaine co-treated with Cisplatin] results in decreased mitochondrion organization] which results in decreased abundance of red dye CMXRos], in Colon, Cell Line, Tumor, Mitochondria (PMID 39053794)
- liproxstatin-1 inhibits the reaction [[[Ropivacaine results in increased susceptibility to Cisplatin] which results in decreased mitochondrion organization] which results in decreased abundance of red dye CMXRos], in Colon, Cell Line, Tumor, Mitochondria (PMID 39053794)
- liproxstatin-1 inhibits the reaction [tert-Butylhydroperoxide results in increased necrotic cell death], in Keratinocytes, Cell Line (PMID 28975372)
- liproxstatin-1 results in increased negative regulation of ferroptosis, in Mammary Glands, Human, Cell Line, Tumor (PMID 35234341)
- liproxstatin-1 promotes the reaction [BGN mRNA alternative form promotes the reaction [[Antineoplastic Agents, Immunological results in decreased susceptibility to Antineoplastic Agents, Immunological] which results in increased positive regulation of cell population proliferation]], in Mammary Glands, Human, Cell Line, Tumor (PMID 35234341)
- liproxstatin-1 inhibits the reaction [[erastin results in increased reactive oxygen species metabolic process] which results in increased abundance of Reactive Oxygen Species], in Tongue, Cell Line, Tumor (PMID 40009568)
- liproxstatin-1 inhibits the reaction [[[Ropivacaine co-treated with Cisplatin] results in increased reactive oxygen species metabolic process] which results in increased abundance of Reactive Oxygen Species], in Colon, Cell Line, Tumor (PMID 39053794)
- liproxstatin-1 inhibits the reaction [[[Ropivacaine results in increased susceptibility to Cisplatin] which results in increased reactive oxygen species metabolic process] which results in increased abundance of Reactive Oxygen Species], in Colon, Cell Line, Tumor (PMID 39053794)
- liproxstatin-1 inhibits the reaction [[RSL3 compound results in increased reactive oxygen species metabolic process] which results in increased abundance of Reactive Oxygen Species], in Tongue, Cell Line, Tumor (PMID 40009568)
- liproxstatin-1 inhibits the reaction [[Sorafenib results in increased reactive oxygen species metabolic process] which results in increased abundance of Reactive Oxygen Species], in Tongue, Cell Line, Tumor (PMID 40009568)
- liproxstatin-1 inhibits the reaction [[Trabectedin affects reactive oxygen species metabolic process] which results in increased abundance of Reactive Oxygen Species], in A549 Cells (PMID 36396105)
- liproxstatin-1 affects the reaction [Etoposide affects regulation of heart contraction], in Myocytes, Cardiac, Stem Cells, Cells, Cultured (PMID 29397400)
- liproxstatin-1 inhibits the reaction [Paraquat affects regulation of mitochondrial membrane potential], in A549 Cells, Mitochondria (PMID 37507096)
